5-Amino-6-(1-D-ribitylamino)uracil
KEGG compound C04732
Also called: 5-Amino-6-(D-ribitylamino)uracil; 6-(1-D-Ribitylamino)-5-amino-2,4-dihydroxypyrimidine; 6-(1-D-Ribitylamino)-5-aminouracil; 4-(1-D-Ribitylamino)-5-amino-2,6-dihydroxypyrimidine

Properties:
  Formula: C9H16N4O6
  Exact mass: 276.1070
  Mol weight: 276.25

Reactions:
  2 6,7-Dimethyl-8-(D-ribityl)lumazine <=> Riboflavin + 5-Amino-6-(1-D-ribitylamino)uracil (R00066, EC 2.5.1.9)
  5-Amino-6-(1-D-ribitylamino)uracil + L-3,4-Dihydroxybutan-2-one 4-phosphate <=> 6,7-Dimethyl-8-(D-ribityl)lumazine + 2 H2O + Orthophosphate (R04457, EC 2.5.1.78)
  5-Amino-6-(5'-phospho-D-ribitylamino)uracil + H2O <=> 5-Amino-6-(1-D-ribitylamino)uracil + Orthophosphate (R07280, EC 3.1.3.104)
  5-Amino-6-(1-D-ribitylamino)uracil + L-Tyrosine + S-Adenosyl-L-methionine <=> 5-Amino-5-(4-hydroxybenzyl)-6-(D-ribitylimino)-5,6-dihydrouracil + Iminoglycine + L-Methionine + 5'-Deoxyadenosine (R12161, EC 2.5.1.147)

Pathways:
  Methane metabolism (map00680)
  Riboflavin metabolism (map00740)
  Metabolic pathways (map01100)
  Biosynthesis of secondary metabolites (map01110)
  Microbial metabolism in diverse environments (map01120)
  Biosynthesis of cofactors (map01240)

Modules:
  Riboflavin biosynthesis, plants and bacteria, GTP => riboflavin/FMN/FAD (M00125)
  F420 biosynthesis, archaea (M00378)
  Riboflavin biosynthesis, fungi, GTP => riboflavin/FMN/FAD (M00911)

Cross-references:
  PubChem: 7303
  ChEBI: 15934
  NIKKAJI: J642.641G
